Left side:
- (4S)-4-hydroxy-2-oxoglutarate [L-4-hydroxy-2-oxoglutarate(2−)]: CHEBI:71685; formula C5H4O6, charge -2; SMILES O=C([O-])C(=O)C[C@H](O)C(=O)[O-]
- NAD(+) [NAD(1−)]: CHEBI:57540; formula C21H26N7O14P2, charge -1; SMILES NC(=O)c1ccc[n+]([C@@H]2O[C@H](COP(=O)([O-])OP(=O)([O-])OC[C@H]3O[C@@H](n4cnc5c(N)ncnc54)[C@H](O)[C@@H]3O)[C@@H](O)[C@H]2O)c1
- CoA [coenzyme A(4−)]: CHEBI:57287; formula C21H32N7O16P3S, charge -4; SMILES CC(C)(COP(=O)([O-])OP(=O)([O-])OC[C@H]1O[C@@H](n2cnc3c(N)ncnc32)[C@H](O)[C@@H]1OP(=O)([O-])[O-])[C@@H](O)C(=O)NCCC(=O)NCCS
Right side:
- (S)-malyl-CoA [(3S)-3-carboxy-3-hydroxypropanoyl-CoA(5−)]: CHEBI:57317; formula C25H35N7O20P3S, charge -5; SMILES CC(C)(COP(=O)([O-])OP(=O)([O-])OC[C@H]1O[C@@H](n2cnc3c(N)ncnc32)[C@H](O)[C@@H]1OP(=O)([O-])[O-])[C@@H](O)C(=O)NCCC(=O)NCCSC(=O)C[C@H](O)C(=O)[O-]
- CO2 [carbon dioxide]: CHEBI:16526; formula CO2, charge 0; SMILES O=C=O
- NADH [NADH(2−)]: CHEBI:57945; formula C21H27N7O14P2, charge -2; SMILES NC(=O)C1=CN([C@@H]2O[C@H](COP(=O)([O-])OP(=O)([O-])OC[C@H]3O[C@@H](n4cnc5c(N)ncnc54)[C@H](O)[C@@H]3O)[C@@H](O)[C@H]2O)C=CC1
Reaction SMILES (left to right): O=C([O-])C(=O)C[C@H](O)C(=O)[O-].NC(=O)C1=CC=C[N+]([C@@H]2O[C@H](COP(=O)([O-])OP(=O)([O-])OC[C@H]3O[C@@H](N4C=NC5=C4N=CN=C5N)[C@H](O)[C@@H]3O)[C@@H](O)[C@H]2O)=C1.CC(C)(COP(=O)([O-])OP(=O)([O-])OC[C@H]1O[C@@H](N2C=NC3=C2N=CN=C3N)[C@H](O)[C@@H]1OP(=O)([O-])[O-])[C@@H](O)C(=O)NCCC(=O)NCCS>>CC(C)(COP(=O)([O-])OP(=O)([O-])OC[C@H]1O[C@@H](N2C=NC3=C2N=CN=C3N)[C@H](O)[C@@H]1OP(=O)([O-])[O-])[C@@H](O)C(=O)NCCC(=O)NCCSC(=O)C[C@H](O)C(=O)[O-].O=C=O.NC(=O)C1=CN([C@@H]2O[C@H](COP(=O)([O-])OP(=O)([O-])OC[C@H]3O[C@@H](N4C=NC5=C4N=CN=C5N)[C@H](O)[C@@H]3O)[C@@H](O)[C@H]2O)C=CC1
Status: approved, chemically balanced.

Literature: PMID:40108300, PMID:6381479

These participants make up RHEA:86299: (4S)-4-hydroxy-2-oxoglutarate + NAD(+) + CoA = (S)-malyl-CoA + CO2 + NADH
Comment: Multi-step reaction: RHEA:86323 and RHEA:86327 and RHEA:15045
